asporin
KEGG ortholog K08120
Symbol: ASPN

Diseases
- Intervertebral disc disease (H02539)

Functional classification
- KEGG Orthology (KO) > Brite Hierarchies > Protein families: signaling and cellular processes > Proteoglycans
- Proteoglycans > Extracellular matrix (ECM) proteoglycans > Small leucine-rich proteoglycan (SLRP) family > class I

Genes in model organisms
- Homo sapiens (human): ASPN
- Mus musculus (house mouse): Aspn
- Rattus norvegicus (rat): Aspn
- Danio rerio (zebrafish): aspn

References
- Lorenzo P et al. Identification and characterization of asporin. a novel member of the leucine-rich repeat protein family closely related to decorin and biglycan. J Biol Chem 276:12201-11 (2001) doi:10.1074/jbc.M010932200
- Kalamajski S et al. Asporin competes with decorin for collagen binding, binds calcium and promotes osteoblast collagen mineralization. Biochem J 423:53-9 (2009) doi:10.1042/BJ20090542
